MNXR199177: canavanine-gamma-lyase

Reaction: (2S)-2-amino-3-butenoate (MNXM13262) = (2E)-2-aminobut-2-enoate (MNXM1378745)
Mass and charge balanced.
EC numbers: 4.4.1.43 (canavanine-gamma-lyase)

The same reaction in each source database:
- KEGG R13113: Vinylglycine <=> (2E)-2-Aminobut-2-enoate
- MetaCyc RXN-23608: vinylglycine => (2E)-2-aminobut-2-enoate
